ACA
Arabidopsis thaliana, PlantGSEA

ACA

Collection: other

Genes (13):
ACA.l, ACA1, ACA10, ACA11, ACA2, ACA4, ACA8, ACA9, AT2G22960, AT3G22910, AT3G63380, AT5G53010, ECA3
